A human disease entry

[Genes]
LARP7 (La ribonucleoprotein 7, transcriptional regulator)

This disease is Alazami syndrome.
KEGG disease H02233
Category: Congenital malformation

Alazami syndrome is an autosomal recessive disease characterized by primordial dwarfism, distinct dysmorphic features, and severe intellectual disability. Mutations in LARP7, chaperone of 7SK ncRNA, cause this syndrome.

[Classification]
Human diseases in ICD-11 classification > 20 Developmental anomalies > Multiple developmental anomalies or syndromes > LD24  Syndromes with skeletal anomalies as a major feature

[Cross-references]
ICD-11: LD24.Y
OMIM: 615071

[References]
Alazami AM et al. Loss of function mutation in LARP7, chaperone of 7SK ncRNA, causes a syndrome of facial dysmorphism, intellectual disability, and primordial dwarfism. Hum Mutat 33:1429-34 (2012) doi:10.1002/humu.22175
Ling TT and Sorrentino S. Compound heterozygous variants in the LARP7 gene as a cause of Alazami syndrome in a Caucasian female with significant failure to thrive, short stature, and developmental disability. Am J Med Genet A 170A:217-9 (2016) doi:10.1002/ajmg.a.37396
